Text mining of the figure suggests these Homo sapiens genes: BMP2, TGFB1, SMAD3
Text mining of the figure suggests these Mus musculus genes: Bmp2, Tgfb1, Smad3

Caption: Graphical summaries. (A) Mosaic-activating SMAD3 mutation accelerates osteogenesis in affected cells cultured in conventional osteogenic media without BMP2. (B) Osteogenesis-stimulating effect of BMP2 is dampened by the mosaic-activating SMAD3 mutation in affected cells that were cultured in osteogenic media supplemented with BMP2. Cell growth–associated gene expression is significantly down-regulated by the gain-of-function SMAD3 mutation, regardless of BMP2 presence. P in red circle denotes phosphorylation on TGF-β receptors, BMP2 receptors, and C-terminal SxxS motif of SMAD3 protein. Thickness of arrows indicates levels of gene expression in response to signaling via TGF-β/SMAD and BMP2/SMAD pathways. Thicker arrows indicate higher gene expression.
Paper: Somatic SMAD3-activating mutations cause melorheostosis by up-regulating the TGF-β/SMAD pathway. Heeseog Kang, et al. J Exp Med. 2020 May 4;217(5):e20191499. PMC7201932, F7
Pathway figure: Graphical summaries
